2-amino-1-methyl-6-phenylimidazo(4,5-b)pyridine
Oryctolagus cuniculus, Comparative Toxicogenomics Database, MeSH C049584

Interactions in context:
- 2-amino-1-methyl-6-phenylimidazo(4,5-b)pyridine inhibits the reaction [ABCG2 protein results in increased export of bisbenzimide ethoxide trihydrochloride] (PMID 26907376)
